incobotulinumtoxinA
Homo sapiens, Comparative Toxicogenomics Database, MeSH C545476

IncobotulinumtoxinA results in decreased expression of mRNA:
- A2M, ABLIM1, ABLIM3, ACTC1, ACTN2, ADAM19, ADAMTS1, ADGRG6, AFAP1L1, AKAP6, ALPK3, AMIGO2, ANLN, ANO5, ANPEP, APOBEC2, APOBEC3B, ARHGAP11A, ARHGAP11B, ARL4C, ARPP21, ARSJ, ASB14, ASPM, ATAD2, ATAD5, ATP1B4, ATP8A1, AURKA, AURKB, B3GALT2, BARD1, BCAS1, BEST3, BIN1, BIRC5, BLID, BLM, BMAL2, BORA, BRCA1, BRCA2, BRIP1, BUB1, C18orf54, CACNA1S, CACNB1, CACNG1, CAP2, CAPN6, CASQ2, CASS4, CAV3, CAVIN4, CCDC138, CCDC141, CCDC15, CCDC18, CCDC34, CCL2, CCNA2, CCNB1, CCNB2, CCNE2, CCNF, CD24, CDC20, CDC25C, CDC6, CDC7, CDCA2, CDCA8, CDCP1, CDH2, CDK1, CDK2, CDKN3, CENPA, CENPE, CENPF, CENPH, CENPI, CENPK, CENPN, CENPQ, CENPU, CENPW, CEP128, CEP152, CEP55, CHAF1B, CHN1, CHRNA1, CHRNB1, CHRND, CHRNG, CIT, CKAP2, CKAP2L, CKM, CKS1B, CKS2, CLDN1, CLSPN, CLSTN2, COX6A2, CPNE2, CSE1L, CSRP3, CXCL13, CYP2J2, DACT1, DBF4, DCLK2, DDIAS, DDX3Y, DEPDC1, DEPDC7, DES, DHFR, DIAPH3, DLGAP5, DMC1, DNA2, DNMT1, DRP2, DSG2, DSN1, DTL, DYSF, E2F7, E2F8, ECT2, EDIL3, EDNRA, EGF, EGLN3, EGR1, EIF1AY, ELAVL2, ELOVL2, ENPP1, ERBB3, ESCO2, EXO1, EXOC6, EXOSC9, EZH2, EZR, F13A1 (PMID 29522793)
- FAM111B, FAM171A2, RIPOR2, RUMY2, RUMY4, SACK1D, FANCB, FANCD2, FANCI, FBXO5, FEN1, FILIP1, FLVCR2, FNDC5, FOXM1, FRMPD1, FSD1L, GAS2L3, GATM, GINS2, GJD4, GMNN, GPR183, GPRC5B, GPX7, GSG1, H1-2, H1-4, H1-5, H2AC12, H2AC17, H2AC19, H2AC21, H2AC4, H2AC8, H2AX, H2AZ1, H2BC10, H2BC11, H2BC13, H2BC14, H2BC15, H2BC17, H2BC7, H2BC8, H2BC9, H3C12, H3C13, H3C15, H3C2, H3C3, H3C4, H3C7, H3C8, H4C13, H4C15, H4C2, H4C3, H4C4, HAS2, HELLS, HJURP, HJV, HMGB2, HMMR, HMOX1, HPRT1, HRC, HS6ST2, HSPB3, HUNK, ID1, ID2, ID2B, IDH2, IFI44L, IL6, IL7R, INPPL1, IQGAP3, ITGA4, ITGA6, ITGB1BP2, ITIH5, ITPR3, JPT1, JPT2, KCNH1, KDM5D, KIF11, KIF14, KIF15, KIF18A, KIF20A, KIF20B, KIF23, KIF2C, KIF4A, KIFC1, KLHL31, KLHL4, KLHL41, KNL1, KNSTRN, KNTC1, KPNA2, KRTAP1-1, KRTAP1-5, KRTAP2-3, LAPTM5, LCE3A, LDB3, LIMK2, LMNB1, LMOD2, LMOD3, LRRC39, LRRC8B, LRRN1, MAD2L1, MAS1, MASTL, MCM10, MCM3, MCM4, MCM5, MCM6, MCM8, MEF2C, MEGF10, MELK, MIS18A, MKI67, MLLT11, MMP1, MNS1, MRLN, MSH2, MSTN, MTBP, MTFR2, MTURN, MYBL1, MYBL2, MYBPC1, MYBPH, MYF5, MYF6, MYH1, MYH2 (PMID 29522793)
- MYH3, MYH7, MYH8, MYL1, MYL11, MYL2, MYL4, MYMK, MYOG, MYOM1, MYOM3, MYOT, MYOZ2, MYPN, NCAM1, NCAPG, NCAPG2, NCAPH, NCEH1, NDC1, NDC80, NEB, NEIL3, NEK2, NEMP1, NES, NET1, NETO2, NFIB, NFKBIZ, NPNT, NRAP, NSD2, NUF2, NUP107, NUP205, NUSAP1, OIP5, OLFM2, OR7A5, ORC1, ORC6, P3H2, PAK6, PARPBP, PBK, PCDHGC5, PDCD1LG2, PDLIM3, PGM5, PGM5P2, PKHD1, PKIA, PKP1, PLAAT5, PLAT, PLD5, PLK1, PLK4, PMAIP1, PNP, POLA1, POLA2, POLD3, POLQ, PPM1E, PPME1, PPP1R12B, PPP2R3B, PRC1, PRDX6, PRIM1, PRKCQ, PRKY, PRR11, PRRG4, PTPRD, PTTG1, RAB15, RACGAP1, RAD51, RAD51AP1, RAPGEF1, RAPSN, RASSF4, RBFOX1, RBL1, RBM24, RBP1, RELL1, RFC3, RFC4, RFC5, RFLNB, RGS16, RGS2, RNASEH2A, RNF122, RPS4Y1, RRM1, RRM2, RTKN2, RYR1, SASS6, SCARNA3, SCN4A, SCN5A, SCN7A, SCX, SEMA6A, SERPINE1, SFTA1P, SGCG, SGO1, SGO2, SH2B3, SHCBP1, SHISA2, SKA1, SKA3, SLC24A2, SLC5A12, SLC6A17, SLC7A5, SLC8A3, SLN, SMC2, SMC4, SMPX, SMS, SMYD1, SNRPA, SOHLH2, SORBS1, SPC25, SPDL1, SPRR2G, SPRY2, SRL, ST8SIA2, STAC3, STC1, STEAP1, STIL, STRIP2, SUSD2, SYNPO2L, TAS1R1, TCF19, TEAD4 (PMID 29522793)
- TEK, TES, TICRR, TIGD4, TIMELESS, TMC7, TMEM182, TMOD1, TMPO, TMT1B, TNC, TNFAIP6, TNFSF4, TNNC1, TNNC2, TNNI1, TNNT2, TNNT3, TOP2A, TPX2, TRDN, TRIM54, TRIM55, TRIP13, TSPAN2, TSPAN33, TSPAN7, TTC9, TTK, TTN, TTTY15, TUBA1B, TUBB4B, TUBG1, TXLNB, TXLNGY, TYMS, UBE2C, UBE2S, UBE2T, UCP2, UHRF1, ULBP1, UNC45B, USP18, USP2, USP9Y, UTY, VASH2, VGLL2, VRK1, WDHD1, WDR76, WIPF3, WNT5A, XIRP1, XRCC2, XRCC4, YIPF7, ZNF106, ZFY, ZBTB18, ZNF474, ZNF730, ZNF93, ZWILCH, ZWINT (PMID 29522793)

IncobotulinumtoxinA results in increased expression of mRNA:
- ABCA1, ABCA6, ABCA8, ABCA9, ACKR4, ACSS3, ADGRF5, ADH1B, ADM, ALDH1A1, ANG, ANGPTL1, ANGPTL2, APOD, ARHGAP28, ARMC9, ARRB1, ASPA, ASPN, BMPER, BRINP1, BST1, BST2, C1QTNF3, C3, CA12, CACNB4, CALCRL, CCN5, CD248, CD36, CDH1, CEMIP, CFH, CLCA2, CLEC2B, CLGN, CNTN3, CNTNAP1, COL14A1, COL15A1, COL21A1, COMP, CPNE8, CSTA, CTSK, CX3CR1, CXCL16, CYGB, CYP51A1, DCN, DDIT4L, DHCR24, DKK1, DOK6, DPP4, DPT, DRAM1, EBF1, EBF2, ECM1, ECM2, EDNRB, ADGRL4, ENPP2, ENPP5, EPB41L4A, EPYC, EVI2A, EVI2B, EYA1, FADS2, FAM162B, FAM180A, FAM20A, FAT4, FAXDC2, FBLN1, FBN2, FBXO32, FGF10, FGF7, FGF7P3, FGL2, FMO4, FRZB, GABBR2, GYPC, GJA1, GLMP, GNPTAB, GPC4, GPNMB, GSTM1, H4C8, HEPH, HGF, HK2, HLA-DMA, HLA-DRA, HLA-DRB1, HLA-DRB6, HMCN1, HMGCS1, HSBP1L1, HSPB6, HTR2B, IL13RA2, IL1R1, INSIG1, IRAK3, ITGA2, JAG1, JCHAIN, KCND2, KCND3, KCNJ15, KCNK2, KITLG, LAMA4, LAYN, LDLR, LEPR, LGMN, LRRC32, LRRK2, LY96, MAN1C1, MANSC1, MEDAG, MET, MFAP4, MGP, MLPH, MME, MOXD1, MT1M, MYLIP, MYLK, MYO1D, MYO1E, NEK10, NFIA, NPC1, OCLN, OGN, OLFML1, OLFML2B, OLR1, OMD (PMID 29522793)
- OSMR, PAMR1, PAPPA, PCDH11X, PCDH18, PCDHB2, PCDHB7, PDE1A, PDE5A, PDE7B, PDGFD, PDGFRA, PDGFRB, PDK3, PLAG1, PLEKHA5, PLEKHH2, PLPPR4, PLSCR4, PLTP, PLXDC2, PLXNC1, PNPLA4, PODN, PRELP, PRG4, PROS1, PRRX1, PRSS12, PRXL2A, PTGS1, PTN, RAB27B, RAB31, RASD1, RGL1, RHOJ, SAMD12, SCD, SCG2, SCN9A, SCUBE3, SELENOP, SERPING1, SFRP1, SFRP4, SGIP1, SH2D4A, SLC14A1, SLC1A1, SLC38A4, SLC40A1, SLC43A3, SLC7A8, SLFN11, SLIT3, SMCO3, SMOC1, SMYD3, SNORA74A, SNORD114-12, SNX9, SOD2, SOX4, SPON1, SQLE, SRGN, ST6GALNAC2, STEAP4, STMN2, STON2, STS, SVEP1, SYNE3, SYT14, TDO2, TEX9, TGFBR3, THRB, TLR4, TM4SF1, TM4SF20, TMEM140, TMEM26, TNFSF18, TRANK1, TRHDE, TRIM2, TUSC3, VASN, VEPH1, VIT, XG, XIST, YPEL2, ZCCHC14, ZFP36L2, ZIC1 (PMID 29522793)

IncobotulinumtoxinA affects the expression of mRNA:
- CCDC152, CHI3L1, F2RL2, GREM1, LPXN, MAMDC2, SLC7A11 (PMID 29522793)

IncobotulinumtoxinA results in decreased expression of protein:
- CCNA2, FOXM1, MYOZ2, PLK1, RACGAP1, VCL (PMID 29522793)

IncobotulinumtoxinA results in increased expression of protein:
- C3, IL1R1, RHOJ (PMID 29522793)
